RHEA:61280: 4-aminobutanoate + O2 + H2O = succinate semialdehyde + H2O2 + NH4(+)

Left side:
- 4-aminobutanoate [γ-aminobutyric acid zwitterion]: CHEBI:59888; formula C4H9NO2, charge 0; SMILES [NH3+]CCCC(=O)[O-]
- O2 [dioxygen]: CHEBI:15379; formula O2, charge 0; SMILES O=O
- H2O [water]: CHEBI:15377; formula H2O, charge 0; SMILES O
Right side:
- succinate semialdehyde [4-oxobutanoate]: CHEBI:57706; formula C4H5O3, charge -1; SMILES O=CCCC(=O)[O-]
- H2O2 [hydrogen peroxide]: CHEBI:16240; formula H2O2, charge 0; SMILES OO
- NH4(+) [ammonium]: CHEBI:28938; formula H4N, charge 1; SMILES [NH4+]
Reaction SMILES (left to right): [NH3+]CCCC(=O)[O-].O=O.[H]O[H]>>O=CCCC(=O)[O-].[H]OO[H].[H][N+]([H])([H])[H]
Status: approved, chemically balanced.

Literature: PMID:8080286
